An enzyme

This enzyme is Transferred to 4.2.2.3.
EC 4.2.99.4
Class: Lyases > Carbon-oxygen lyases > Other carbon-oxygen lyases

[Comment]
* Transferred entry: alginate lyase. Now EC 4.2.2.3, poly(beta-D-mannuronate) lyase

[History]
* EC 4.2.99.4 created 1965, deleted 1972
